# Tricamba
KEGG compound C19057

## Properties
* Formula: C8H5Cl3O3
* Exact mass: 253.9304
* Mol weight: 255.48

## Classification
* Pesticides > Obsolete pesticides > Herbicides > Benzoic acid herbicides

## Cross-references
* CAS: 2307-49-5
* PubChem: 124489729
* ChEBI: 82184
